Reaction: H(+) [side 1] + PS(18:3(9Z,12Z,15Z)/18:3(9Z,12Z,15Z)) [side 2] + ADP [side 1] + phosphate [side 1] = PS(18:3(9Z,12Z,15Z)/18:3(9Z,12Z,15Z)) [side 1] + ATP [side 1] + H2O [side 1]
Mass and charge balanced. Transport between compartments.
Compounds:
- H(+) (MNXM1; mnx:PROTON), H, charge 1, SMILES [H+]
- PS(18:3(9Z,12Z,15Z)/18:3(9Z,12Z,15Z)) (MNXM32585; chebi:185459), C42H70NO10P, charge 0, SMILES CC/C=C\C/C=C\C/C=C\CCCCCCCC(=O)OC[C@H](COP(=O)(O)OC[C@H](N)C(=O)O)OC(=O)CCCCCCC/C=C\C/C=C\C/C=C\CC
- ADP (MNXM40333; chebi:456216), C10H12N5O10P2, charge -3, SMILES NC1=NC=NC2=C1N=CN2[C@@H]1O[C@H](COP(=O)([O-])OP(=O)([O-])[O-])[C@@H](O)[C@H]1O
- phosphate (MNXM9; chebi:43474), HO4P, charge -2, SMILES [H]OP(=O)([O-])[O-]
- ATP (MNXM3; chebi:30616), C10H12N5O13P3, charge -4, SMILES NC1=NC=NC2=C1N=CN2[C@@H]1O[C@H](COP(=O)([O-])OP(=O)([O-])OP(=O)([O-])[O-])[C@@H](O)[C@H]1O
- H2O (WATER; mnx:WATER), H2O, charge 0, SMILES [H]O[H]

The same reaction in each source database:
- ModelSEED: H2O [inside] + ATP [inside] + 1,2-(9Z,12Z,15Z-octadecatrienoyl)-sn-glycero-3-phosphoserine [inside] = ADP [inside] + Phosphate [inside] + H+ [inside] + 1,2-(9Z,12Z,15Z-octadecatrienoyl)-sn-glycero-3-phosphoserine [outside]

Names: Mg2+-ATPase; 3.6.3.1-RXN.ce.metaexp.CPD-8342_CPD-8342; ATP phosphohydrolase (phospholipid-flipping); aminophospholipid-transporting ATPase; flippase; phospholipid-translocating ATPase
EC numbers: 3.6.3.1 (Transferred entry: 7.6.2.1)
Source identifiers: ModelSEED rxn18279
MetaNetX MNXR174606
